Reaction: NAD(P) + NDP-4-dehydro-26-dideoxy-D-glucose + H2O = NAD(P)H + NDP-4-dehydro-6-deoxy-D-glucose
Not balanced or not checked.
Compounds:
- NAD(P) (MNXM137; metacycM:NAD-P-OR-NOP), C21H25N7O14P2*, charge -1, SMILES [*]O[C@@H]1[C@H](O)[C@@H](COP(=O)([O-])OP(=O)([O-])OC[C@H]2O[C@@H]([N+]3=CC=CC(C(N)=O)=C3)[C@H](O)[C@@H]2O)O[C@H]1N1C=NC2=C(N)N=CN=C21
- NDP-4-dehydro-26-dideoxy-D-glucose (MNXM588048; seedM:cpd27649), C11H14O12P2*2, charge -2, SMILES [*][C@@H]1[C@H](O)[C@@H](COP(=O)([O-])OP(=O)([O-])O[C@@H]2CC(=O)C(=O)[C@@H](C)O2)O[C@H]1[*]
- H2O (WATER; mnx:WATER), H2O, charge 0, SMILES [H]O[H]
- NAD(P)H (MNXM162231; metacycM:NADH-P-OR-NOP), C21H26N7O14P2*, charge -2, SMILES [*]O[C@@H]1[C@H](O)[C@@H](COP(=O)([O-])OP(=O)([O-])OC[C@H]2O[C@@H](N3C=CCC(C(N)=O)=C3)[C@H](O)[C@@H]2O)O[C@H]1N1C=NC2=C1N=CN=C2N
- NDP-4-dehydro-6-deoxy-D-glucose (MNXM588049; seedM:cpd27650), C11H16O13P2*2, charge -2, SMILES [*][C@@H]1[C@H](O)[C@@H](COP(=O)([O-])OP(=O)([O-])O[C@H]2O[C@H](C)C(=O)[C@H](O)[C@H]2O)O[C@H]1[*]

The same reaction in each source database:
- ModelSEED: H2O + H+ + NAD-P-OR-NOP + NDP-4-dehydro-26-dideoxy-D-glucose = NADH-P-OR-NOP + NDP-4-dehydro-6-deoxy-D-glucose

Names: NDP-4-dehydro-6-deoxy-alpha-D-glucose 2,3-dehydratase; RXN-11991.c
EC numbers: 1.17.1.-
Source identifiers: ModelSEED rxn22296
MetaNetX MNXR176239
